asah-1, Protein ASAH-1 (Caenorhabditis elegans)

Lipid-related gene in the LIPID MAPS Proteome Database (LMP007847). Gene ID 173120. UniProt O45686.

Synonyms: CELE_K11D2.2
EC Number: 3.5.1.23
Catalytic Activity: N-acylsphingosine + H(2)O = a carboxylate + sphingosine.
Function: Hydrolyzes the sphingolipid ceramide into sphingosine and free fatty acid. {ECO:0000250}.
Pathway: Lipid metabolism; sphingolipid metabolism.
Similarity: Belongs to the acid ceramidase family. {ECO:0000305}.
Subcellular Location: Lysosome {ECO:0000250}.
Subunit: Heterodimer of one alpha and one beta subunit. {ECO:0000250}.
KEGG pathways: Lysosome; Metabolic pathways; Sphingolipid metabolism
Reactome pathways: Glycosphingolipid metabolism
GO function: ceramidase activity (IEA)
GO process: sphingolipid metabolic process (IEA)
GO component: lysosome (IEA)
Domains: Acid_ceramidase-like; Acid ceramidase, N-terminal; Choloylglycine hydrolase/NAAA C-terminal